L-tryptophan biosynthesis in Methylobacterium nodulans (strain LMG 21967 / CNCM I-2342 / ORS 2060)

Class: Amino-acid biosynthesis

Sub-pathway: L-tryptophan from chorismate
Step 2 of 5: Anthranilate phosphoribosyltransferase, gene trpD (Mnod_5575), UniProt B8IP99, EC 2.4.2.18
  N-(5-phospho-beta-D-ribosyl)anthranilate + diphosphate = 5-phospho-alpha-D-ribose 1-diphosphate + anthranilate [RHEA:11768]
  Cofactors: Mg(2+)
  Function: Catalyzes the transfer of the phosphoribosyl group of 5-phosphorylribose-1-pyrophosphate (PRPP) to anthranilate to yield N-(5'-phosphoribosyl)-anthranilate (PRA).
  Evidence for the pathway: by sequence model
Step 5 of 5: Tryptophan synthase alpha chain, gene trpA (Mnod_1621), UniProt B8IPW1, EC 4.2.1.20
  (1S,2R)-1-C-(indol-3-yl)glycerol 3-phosphate + L-serine = D-glyceraldehyde 3-phosphate + L-tryptophan + H2O [RHEA:10532]
  Function: The alpha subunit is responsible for the aldol cleavage of indoleglycerol phosphate to indole and glyceraldehyde 3-phosphate.
  Evidence for the pathway: by sequence model
Step 5 of 5: Tryptophan synthase beta chain, gene trpB (Mnod_2204), UniProt B8I9V8, EC 4.2.1.20
  (1S,2R)-1-C-(indol-3-yl)glycerol 3-phosphate + L-serine = D-glyceraldehyde 3-phosphate + L-tryptophan + H2O [RHEA:10532]
  Cofactors: pyridoxal 5'-phosphate
  Function: The beta subunit is responsible for the synthesis of L-tryptophan from indole and L-serine.
  Evidence for the pathway: by sequence model
